Reaction: H(+) + 4-Methylthiobutanaldoxime + O2 + L-cysteine + NADPH = S-(4-Methylthiobutylthiohydroximoyl)-L-cysteine + NADP(+) + 2 H2O
Mass and charge balanced.
Compounds:
- H(+) (MNXM1; mnx:PROTON), H, charge 1, SMILES [H+]
- 4-Methylthiobutanaldoxime (MNXM722851; keggC:C17241), C5H11NOS, charge 0, SMILES CSCCC/C=N/O
- O2 (MNXM735438; chebi:15379), O2, charge 0, SMILES O=O
- L-cysteine (MNXM738068; chebi:35235), C3H7NO2S, charge 0, SMILES [NH3+][C@@H](CS)C(=O)[O-]
- NADPH (MNXM738702; chebi:57783), C21H26N7O17P3, charge -4, SMILES NC(=O)C1=CN([C@@H]2O[C@H](COP(=O)([O-])OP(=O)([O-])OC[C@H]3O[C@@H](N4C=NC5=C4N=CN=C5N)[C@H](OP(=O)([O-])[O-])[C@@H]3O)[C@@H](O)[C@H]2O)C=CC1
- S-(4-Methylthiobutylthiohydroximoyl)-L-cysteine (MNXM5923; chebi:80983), C8H16N2O3S2, charge 0, SMILES CSCCC/C(=N/O)SC[C@H](N)C(=O)O
- NADP(+) (MNXM5; chebi:58349), C21H25N7O17P3, charge -3, SMILES NC(=O)C1=CC=C[N+]([C@@H]2O[C@H](COP(=O)([O-])OP(=O)([O-])OC[C@H]3O[C@@H](N4C=NC5=C4N=CN=C5N)[C@H](OP(=O)([O-])[O-])[C@@H]3O)[C@@H](O)[C@H]2O)=C1
- H2O (WATER; mnx:WATER), H2O, charge 0, SMILES [H]O[H]

The same reaction in each source database:
- MetaCyc: (E)-4-(methylsulfanyl)butanal oxime + NADPH + dioxygen + L-cysteine + H+ => (Z)-1-(L-cystein-S-yl)-N-hydroxy-omega-(methylsulfanyl)butan-1-imine + NADP+ + 2 H2O
- ModelSEED: NADPH + O2 + H+ + L-Cysteine + 4-Methylthiobutanaldoxime = 2 H2O + NADP + S-(4-Methylthiobutylthiohydroximoyl)-L-cysteine
- ModelSEED: NADPH + O2 + H+ + L-Cysteine + 4-Methylthiobutanaldoxime = 2 H2O + NADP + S-(4-methylthiobutylhydroximoyl)-L-cysteine

Names: 4-methylthiobutanaldoxime,NADPH:oxygen oxidoreductase (adding cysteine); 4-methylthiobutanaldoxime,NADPH:oxygen oxidoreductase (addingcysteine); R08666
EC numbers: 1.14.-.-
Source identifiers: MetaCyc RXN-2207, ModelSEED rxn14273, ModelSEED rxn46640
MetaNetX MNXR151930
